tetrahydrodipicolinate succinylase (2,3,4,5-tetrahydropyridine-2,6-dicarboxylate N-succinyltransferase, dapD, UniProt P0A9D8)

Organism: Escherichia coli K-12
EC: 2.3.1.117
Copies in the complex: 2

Function
Involved in 2,3,4,5-tetrahydropyridine-2,6-dicarboxylate N-succinyltransferase activity. Succinyl-CoA + (S)-2,3,4,5-tetrahydropyridine- 2,6-dicarboxylate + H(2)O = CoA + N-succinyl-L-2-amino-6- oxoheptanedioate.

Reactions catalysed
(S)-2,3,4,5-tetrahydrodipicolinate + Succinyl-CoA + Water => Coenzyme A + N-Succinyl-2-amino-6-ketopimelate